MNXR186951: procollagen C-endopeptidase

Reaction: Procollagen-no-C-terminus (MNXM1100973) + a C-terminal domain of procollagen (MNXM16428) = a procollagen (MNXM21205) + H2O (WATER)
Not balanced or not checked.
Compounds:
- Procollagen-no-C-terminus (MNXM1100973; seedM:cpd36105)
- a C-terminal domain of procollagen (MNXM16428; metacycM:C-terminal-propeptides-of-procollagen)
- a procollagen (MNXM21205; metacycM:Procollagens)
- H2O (WATER; mnx:WATER), H2O, charge 0, SMILES [H]O[H]
EC numbers: 3.4.24.19 (procollagen C-endopeptidase)

The same reaction in each source database:
- ModelSEED rxn46581: H2O + Procollagens = C-terminal-propeptides-of-procollagen + Procollagen-no-C-terminus
